Cysteine Biosynthesis (SEED subsystem)

Functional roles, each with the reactions it catalyses.

Serine acetyltransferase (EC 2.3.1.30)
  Acetyl-CoA + L-Serine <=> CoA + O-Acetyl-L-serine (rxn00423)
Cysteine synthase (EC 2.5.1.47)
  H2S + O-Acetyl-L-serine => Acetate + L-Cysteine (rxn00649)
  H2S2O3 + O-Acetyl-L-serine + trdrd <=> Acetate + H+ + Sulfite + L-Cysteine + trdox (rxn05733)
Cysteine synthase B (EC 2.5.1.47)
  H2S + O-Acetyl-L-serine => Acetate + L-Cysteine (rxn00649)
Cystathionine gamma-lyase (EC 4.4.1.1)
  H2O + L-Cysteine <=> NH3 + Pyruvate + H+ + H2S (rxn00566)
  H2O + Cystathionine <=> NH3 + L-Cysteine + 2-Oxobutyrate (rxn00742)
Cystathionine beta-synthase (EC 4.2.1.22)
  L-Serine + Homocysteine <=> H2O + Cystathionine (rxn00953)
Adenylylsulfate kinase (EC 2.7.1.25)
  ATP + APS <=> ADP + 3-phosphoadenylylsulfate + H+ (rxn00361)
Phosphoadenylyl-sulfate reductase [thioredoxin] (EC 1.8.4.8)
  3-phosphoadenylylsulfate + trdrd <=> Adenosine 3-5-bisphosphate + H+ + Sulfite + trdox (rxn05239)
  APS + trdrd <=> AMP + H+ + Sulfite + trdox (rxn05256)
Sulfite reductase [NADPH] flavoprotein alpha-component (EC 1.8.1.2)
  3 NADPH + 3 H+ + Sulfite => 3 H2O + 3 NADP + H2S (rxn00623)
Sulfite reductase [NADPH] hemoprotein beta-component (EC 1.8.1.2)
  3 NADPH + 3 H+ + Sulfite => 3 H2O + 3 NADP + H2S (rxn00623)
Sulfate adenylyltransferase subunit 1 (EC 2.7.7.4)
  PPi + APS => ATP + Sulfate + H+ (rxn00379)
  H2O + ATP + GTP + Sulfate <=> Phosphate + PPi + GDP + APS (rxn09240)
Sulfate adenylyltransferase subunit 2 (EC 2.7.7.4)
  PPi + APS => ATP + Sulfate + H+ (rxn00379)
  H2O + ATP + GTP + Sulfate <=> Phosphate + PPi + GDP + APS (rxn09240)
Sulfate and thiosulfate binding protein CysP
  H2O [inside] + ATP [inside] + Sulfate [outside] => ADP [inside] + Phosphate [inside] + Sulfate [inside] + H+ [inside] (rxn05153)
  H2O [inside] + ATP [inside] + H2S2O3 [outside] => ADP [inside] + Phosphate [inside] + H+ [inside] + H2S2O3 [inside] (rxn05176)
Sulfate and thiosulfate import ATP-binding protein CysA (EC 3.6.3.25)
  H2O [inside] + ATP [inside] + Sulfate [outside] => ADP [inside] + Phosphate [inside] + Sulfate [inside] + H+ [inside] (rxn05153)
  H2O [inside] + ATP [inside] + H2S2O3 [outside] => ADP [inside] + Phosphate [inside] + H+ [inside] + H2S2O3 [inside] (rxn05176)
Sulfate transport system permease protein CysT
  H2O [inside] + ATP [inside] + Sulfate [outside] => ADP [inside] + Phosphate [inside] + Sulfate [inside] + H+ [inside] (rxn05153)
Sulfate transport system permease protein CysW
  H2O [inside] + ATP [inside] + Sulfate [outside] => ADP [inside] + Phosphate [inside] + Sulfate [inside] + H+ [inside] (rxn05153)
Sulfate transporter, CysZ-type
  H2O [inside] + ATP [inside] + Sulfate [outside] => ADP [inside] + Phosphate [inside] + Sulfate [inside] + H+ [inside] (rxn05153)
Sulfate permease
  Sulfate [outside] + H+ [outside] <=> Sulfate [inside] + H+ [inside] (rxn05651)

Class: Amino Acids and Derivatives > Lysine, threonine, methionine, and cysteine